Programmed endothelial cell death pathways
Advancing stroke therapy: A deep dive into early phase of ischemic stroke and recanalization. Qianyan He, et al. CNS Neurosci Ther. 2024 Feb;30(2). PMC10879038, F4

Programmed endothelial cell death pathways. Cerebrovascular endothelial cell death after ischemia–reperfusion injury can occur through several programmed modalities, including apoptosis, necroptosis, ferroptosis, and autophagy, which ultimately leads to disruption of the blood–brain barrier

Text mining of the figure suggests these Homo sapiens genes: RIPK3, RIPK1, GPX4, MTOR
